Possible Homo sapiens genes, matched automatically to the figure's text: ME1, HLA-DRB1, CS

Caption: The expression profile of candidate genes involved in the organic acid metabolic pathway in pomegranate. The heatmap of each DEG was constructed based on log2 (TPM) and the values were rowscaled. The color range from red to blue represents the log2 (TPM) value, in which red color denotes genes with high expression levels, and blue color means low expression. ACO, aconitase; ADH, alcohol dehydrogenase; CS, citric acid synthase; GABP, γ–aminobutyric acid transport; ICL, isocitric acid lyase; ME, malic acid enzyme; OAA, oxaloacetate; PDC, pyruvate Decarboxylase; PEP, phosphoenolpyruvate. The probable direction of reversible reactions is indicated by the large arrow
Paper: Transcriptomic Profiling Uncovers Molecular Basis for Sugar and Acid Metabolism in Two Pomegranate (Punica granatum) Varieties. Ding Ke, et al. Foods. 2025 May;14(10). PMC12111560, F5
Pathway figure: Expression profile of candidate genes involved in the organic acid metabolic pathway in pomegranate
